Pathway figure: Potential regulation of adipose tissue immune cell function by m6A RNA methylation
Paper: N6-methyladenosine (m6A) methylation in adipose tissue: role, regulation, and therapeutic potential. Quan Liu, et al. Cell Mol Life Sci. 2026 Dec;83(1). PMC13237288, F4
Text mining of the figure suggests these Homo sapiens genes: FTO, ALKBH5, TRERNA1, DDX46, METTL13, WTAP, FAS, BCR, MGA, TNF, IDH1, PREB, CXCL1, YTHDF1, METTL3, CSF3R, TLR4, PRF1, GZMB

Caption: The potential regulation of adipose tissue immune cell function by m6A RNA methylation. This schematic summarizes the potential role of m6A modification in orchestrating immune responses within adipose tissue. In T cells, m6A regulates proliferation, apoptosis, and regulatory T cell (Treg) homeostasis. METTL3 promotes STAT5 activation and T cell expansion, while FTO protects CD8⁺ T cells from apoptosis. Additionally, USP47 fine-tunes YTHDF1 activity to restrain c-Myc translation and maintain Treg metabolic homeostasis. m6A also governs T cell subset differentiation, infiltration, and cytokine production (see main text). In macrophages, WTAP deficiency drives pro-inflammatory M1 differentiation and suppresses M2 phenotypes by downregulating IDH1 and αα-ketoglutarate. Furthermore, Chronic unpredictable mild stress (CUMS) amplifies inflammation through two pathways: (1) accumulating serum tryptophan to enhance M2 polarization and crown-like structure formation; and (2) upregulating adipocyte FTO to weaken antioxidant defenses. Notably, adipocytes, rather than macrophages, are the primary drivers of inflammatory factor release in this pathway. In dendritic cells (DCs), YTHDF1 impairs antigen cross-presentation, and METTL3 enhances the production of Th17-polarizing cytokines via miR-338-3p. m6A further modulates DC cytokine release and tissue recruitment (see main text). The diagram also outlines m6A-mediated regulation in other immune populations: B cell development, NK cell cytotoxicity and maturation, and neutrophil activation and mobilization, as detailed in the main text. Figure created with BioRender.com
